MNXR144432: NADH:ubiquinone oxidoreductase

Reaction: NADH + H(+) + ubiquinone-2 = ubiquinol-2 + NAD(+)
Mass and charge balanced.
EC numbers: 1.6.5.2 (NAD(P)H dehydrogenase (quinone)); 1.6.5.3 (Transferred entry: 7.1.1.2); 1.6.5.8 (Transferred entry: 7.2.1.1); 1.6.5.9 (NADH:ubiquinone reductase (non-electrogenic)); 1.6.99.3 (Deleted entry)

The same reaction in each source database:
- SABIO-RK 566: NAD+ + Ubiquinol = NADH + H+ + Ubiquinone
- ModelSEED rxn06108 (NADH:ubiquinone oxidoreductase; NADH Dehydrgenase; R02163): NAD + QH2 = NADH + H+ + Q
- ModelSEED rxn33889 (NADH Dehydrgenase; JM_Cre_159; NADH:ubiquinone oxidoreductase): NADH + H+ + Q = NAD + QH2
- ModelSEED rxn36850 (quinone reductase; DT-diaphorase; NAD(P)H dehydrogenase; NAD(P)H dehydrogenase (quinone); NAD(P)H menadione reductase; NAD(P)H-quinone dehydrogenase; NAD(P)H-quinone oxidoreductase; NAD(P)H2 dehydrogenase (quinone); NAD(P)H: (quinone-acceptor)oxidoreductase; NAD(P)H: menadione oxidoreductase; NAD(P)H:(quinone-acceptor) oxidoreductase; NAD(P)H:quinone oxidoreductase; NADH-menadione reductase; NQO1; NQOR-RXN.c.metaexp.NAD_NADH_QH2_UBIQUINONE-2; QR1; dehydrogenase, reduced nicotinamide adenine dinucleotide (phosphate, quinone); diaphorase; flavoprotein NAD(P)H-quinone reductase; menadione oxidoreductase; menadione reductase; naphthoquinone reductase; p-benzoquinone reductase; phylloquinone reductase; reduced NAD(P)H dehydrogenase; reduced nicotinamide-adenine dinucleotide (phosphate) dehydrogenase; viologen accepting pyridine nucleotide oxidoreductase; vitamin K reductase; vitamin-K reductase): NADH + H+ + ubiquinone-2 = NAD + ubiquinol-2
- ModelSEED rxn36932 (quinone reductase; DT-diaphorase; NAD(P)H dehydrogenase; NAD(P)H dehydrogenase (quinone); NAD(P)H menadione reductase; NAD(P)H-quinone dehydrogenase; NAD(P)H-quinone oxidoreductase; NAD(P)H2 dehydrogenase (quinone); NAD(P)H: (quinone-acceptor)oxidoreductase; NAD(P)H: menadione oxidoreductase; NAD(P)H:(quinone-acceptor) oxidoreductase; NAD(P)H:quinone oxidoreductase; NADH-menadione reductase; NQO1; NQOR-RXN.d.metaexp.NAD_NADH_QH2_UBIQUINONE-2; QR1; dehydrogenase, reduced nicotinamide adenine dinucleotide (phosphate, quinone); diaphorase; flavoprotein NAD(P)H-quinone reductase; menadione oxidoreductase; menadione reductase; naphthoquinone reductase; p-benzoquinone reductase; phylloquinone reductase; reduced NAD(P)H dehydrogenase; reduced nicotinamide-adenine dinucleotide (phosphate) dehydrogenase; viologen accepting pyridine nucleotide oxidoreductase; vitamin K reductase; vitamin-K reductase): NADH + H+ + ubiquinone-2 = NAD + ubiquinol-2
